Megestrol Acetate
Homo sapiens, Comparative Toxicogenomics Database, MeSH D019290

Megestrol Acetate results in increased expression of protein:
- AHSA1, CCT6A, COMT, KRT8, RAB6A, SF3A3 (PMID 16939895)

Megestrol Acetate results in decreased expression of mRNA:
- CLDN1 (PMID 22883527)
- CLDN4 (PMID 23095775)

Megestrol Acetate results in increased expression of mRNA:
- GREB1, SGK1 (PMID 33405908)

Megestrol Acetate results in decreased activity of protein:
- ABCB11 (PMID 23956101)

Megestrol Acetate results in decreased expression of protein:
- PPIA (PMID 16939895)

Interactions in context:
- Megestrol Acetate binds to and results in decreased activity of AR protein (PMID 25752796)
- Megestrol Acetate results in decreased expression of and affects the localization of CLDN1 protein (PMID 22883527)
- Megestrol Acetate results in decreased expression of and results in increased localization of CLDN4 protein (PMID 23095775)
- ESR1 protein affects the reaction [Megestrol Acetate results in increased expression of GREB1 mRNA] (PMID 33405908)
- Fulvestrant inhibits the reaction [Megestrol Acetate results in increased expression of GREB1 mRNA] (PMID 33405908)
- Megestrol Acetate binds to and results in increased activity of PGR protein (PMID 25752796)
- Fulvestrant inhibits the reaction [Megestrol Acetate results in increased expression of SGK1 mRNA] (PMID 33405908)
- Megestrol Acetate inhibits the reaction [SLC22A2 protein results in increased uptake of 4-(4-dimethylaminostyryl)-1-methylpyridinium] (PMID 21599003)
